MNXR122528: RXN-8873.c

Reaction: S-adenosyl-L-homocysteine + H(+) + vanillin = S-adenosyl-L-methionine + 3,4-dihydroxybenzaldehyde
Mass and charge balanced.
EC numbers: 2.1.1; 2.1.1.-

The same reaction in each source database:
- MetaCyc RXN-8873: S-adenosyl-L-methionine + 3,4-dihydroxybenzaldehyde => H+ + vanillin + S-adenosyl-L-homocysteine
- ModelSEED rxn25203 (RXN-8873.c): S-Adenosyl-L-methionine + Protocatechualdehyde = S-Adenosyl-homocysteine + H+ + Vanillin
